cfa-miR-208b
Canis familiaris, miRTarBase

Content: experimentally tested microRNA to target interactions; genes are those of the organism named

Repressed targets with strong evidence (1):
- MSTN (myostatin): Microarray, Western blot; PMID 24160322
